Data on one enzyme class from the literature (BRENDA) (part 15 of 18)
Reaction: selective cleavage of Arg-/-Thr and then Arg-/-Ile bonds in prothrombin to form thrombin

Specific activity:
- activity with diverse fluorescence-quenched substrates; Bos taurus [Ludeman 2003]
- coagulation activity of different, recombinant enzymes forms in presence of varying mixtures of phospholipids; Mus musculus [Chan 2002]
- measurement of Ca2+ responses, oscillatory response pattern, overview; Homo sapiens, Bos taurus [Daubie 2006]
- platelet aggregation/Thrombus formation activity, overview; Rattus norvegicus [Konishi 2010]
- rate of activation of native plasma-derived prothrombin in presence of prothrombinase assembled with different recombinant factor Va species, overview; Homo sapiens [Hirbawi 2010]

Function:
- factor Va is the non-enzymatic cofactor of prothrombinase, which comprises, along with FVa, the enzyme factor Xa, a negatively charged phospholipid surface, and calcium ions; Homo sapiens [Kim 2010]
- prothrombin specifically active site-labeled with D-Phe-Pro-Arg-CH2Cl shows altered activity in vitro and in vivo compared to the wild-type protein, overview; Homo sapiens [Kroh 2011]
- prothrombin specifically active site-labeled with D-Phe-Pro-Arg-CH2Cl shows altered activity in vitro and in vivo compared to the wild-type protein. [AF660]FPR-mouse ProT binds to fibroblast membranes in mouse plasma, overview; Mus musculus [Kroh 2011]
- the enzyme is similar to human coagulation factor X; Tropidechis carinatus, Oxyuranus scutellatus [Loevgren 2013]
- the mechanism for the activation of prothrombin to thrombin by prothrombinase is achieved through two distinct intermediate pathways, overview; Homo sapiens [Lee 2010]
- malfunction (enzyme inhibition by anticoagulants are recommended for numerous medical conditions, including the prevention and treatment of venous thromboembolism, stroke prevention in patients with atrial fibrillation, and secondary prevention in acute coronary syndromes); Homo sapiens [Zhao 2009]
- malfunction (enzyme inhibition is beneficial in prevention and treatment of thromboembolic disorders); Homo sapiens [Rauch 2010]
- malfunction (enzyme inhibition reduces thioacetamide-induced murine liver fibrosis); Mus musculus [Dhar 2018]
- malfunction (factor Xa deficiency is a rare inherited autosomal recessive trait, a patient harboring the mutation is affected by a severe bleeding diathesis); Homo sapiens [Chafa 2009]
- metabolism (constituents of platelet membranes regulate the activity of the prothrombinase complex. Membranes containing phosphatidylcholine and phosphatidylethanolamine bind factor Va with high affinity in the absence of phosphatidylserine, specific protein-PE interactions appear to contribute to the effects of phosphatidylethanolamine); Bos taurus [Majumder 2011]
- metabolism (the enzyme is involved in the blood coagulation cascade, overview); Homo sapiens [de Candia 2009a]
- physiological function (FXa plays a critical role in coagulation. Together with FVa and calcium ions on a phospholipid surface, FXa forms the prothrombinase complex, which is responsible for the conversion of prothrombin to thrombin, the final effector of coagulation. Regulation of thrombin generation is the primary physiologic function of FXa); Homo sapiens [Pinto 2010]
- physiological function (activated blood coagulation factor X (FXa) induces angiogenic growth factor expression in human retinal pigment epithelial (RPE) cells. FXa induced chemotaxis of RPE cells via activation of the p38 mitogen-activated protein kinase signal transduction pathway. FXa also induces expression of vascular endothelial growth factor, heparin-binding epidermal growth factor-like growth factor, and basic fibroblast growth factor, as well as release of these factors from RPE cells); Homo sapiens [Hollborn 2012]
- physiological function (activated factor Xa is an important player in the coagulation cascade responsible for thrombin generation, which is activated during atrial fibrillation. Factor Xa induces an inflammatory signalling by activation of protease-activated receptors in human atrial tissue. FXa and tachyarrhythmia act synergistically to increase expression of protease-activated receptors and inflammatory mediators); Homo sapiens [Bukowska 2013]
- physiological function (apart from the natural activation pathway, human prothrombin can also be activated by prothrombin activators in snake venoms. Oscutarin depends on calcium and phospholipids but not on factor Va for activity and generation of thrombin); Oxyuranus scutellatus [Loevgren 2013]
- physiological function (apart from the natural activation pathway, human prothrombin can also be activated by prothrombin activators in snake venoms. Trocarin depends on calcium and phospholipids as well as factor Va for activity and generation of thrombin); Tropidechis carinatus [Loevgren 2013]
- physiological function (factor Xa i spart of the prothrombinase complex); Pseudonaja textilis [Lechtenberg 2013]
- physiological function (factor Xa is a serine protease located at the confluence of the intrinsic and extrinsic pathways of the blood coagulation cascade, that catalyzes the conversion of prothrombin to thrombin via the prothrombinase complex, the enzyme is required for blood coagulation, overview); Homo sapiens [de Candia 2009a]
- physiological function (factor Xa is part of the blood coagulation cascade); Homo sapiens [Gan 2009, Gettins 2009, Steffel 2009, Roser-Jones 2010]
- physiological function (factor Xa plays a role in blood coagulation. And FXa also plays a key role in cell migration, and is involved in a mechanism of PAR-1-mediated inhibition of migration via Rho and Src dependent pathways); Homo sapiens [Borensztajn 2010]
- physiological function (factor-Xa-induced mitogenesis and migration require sphingosine kinase activity and sphingosine-1-phosphate formation in human vascular smooth muscle cells. Factor Xa induces sphingosine kinase-1 expression and increases sphingosine-1-phosphate formation independent of thrombin, involving the activation of Rho A and protein kinase C signalling); Homo sapiens [Boehm 2013]
- physiological function (the enzyme induces inflammation by activating protease-activated receptor 1 and protease-activated receptor 2); Mus musculus [Oe 2016]
- physiological function (the enzyme promotes stellate cell contractility and activation); Homo sapiens [Dhar 2018]
- physiological function (the final serine proteinase zymogen activation step of the blood coagulation pathway is the proteolytic activation of prothrombin to thrombin by prothrombinase. Prothrombinase consists of the proteinase, factor Xa, bound to its protein cofactor, factor Va, assembled in the presence of calcium on phospholipid membranes containing phosphatidylserine); Mus musculus, Homo sapiens [Kroh 2011]
- physiological function (the membrane-dependent interaction of factor Xa with factor Va forms prothrombinase and drives thrombin formation essential for hemostasis); Mus musculus [Ivanciu 2014]

Expression:
- down-regulated (activated protein C proteolytically inactivates factor Va through proteolytic cleavage and thereby downregulates prothrombinase. Factor Xa protects 17.3fold and prothrombin protects 5.8fold the inactivation of factor Va, while protein S increases the inactivation. Factor Xa and prothrombin together are highly protective, both with and without protein S. R506Q mutation of factor Va is only mildly prothrombotic, even though it profoundly affects the kinetics of inactivation of isolated FVa by activated protein C); Homo sapiens [Kim 2010]
- down-regulated (sphingolipids, including lysosulfatide and some of its analogs like N-acetyl sulfatide, psychosine, gluco-psychosine, lyso-sphingomyelin or sulfatide, may down-regulate enzyme activity without inhibiting the enzyme's active site. Lysosulfatide is an anticoagulant lipid that inhibits the enzyme when it is bound to either phospholipids or to factor Va); Homo sapiens [Yegneswaran 2015]
- down-regulated (the gene expression of factor X in retinal pigment epithelial cells is decreased by blood serum, activated factor X, thrombin, transforming growth factor beta1, and platelet-derived growth factor); Homo sapiens [Hollborn 2012]
- up-regulated (diabetes mellitus increases urinary enzyme activity in glomerular macrophages); Mus musculus [Oe 2016]
- up-regulated (enzyme protein levels increase 1 h after injury of the peripheral nerve and then decrease significantly at 1 and 2 days following injury); Mus musculus [Gera 2018]
- up-regulated (the gene expression of factor X in retinal pigment epithelial cells is increased by hypoxia and prostaglandin E2); Homo sapiens [Hollborn 2012]

Localisation:
- cell surface; Homo sapiens [Pinto 2001, Panteleev 2006, Fadeeva 2010, Hirbawi 2010]
- extracellular; Homo sapiens, Camelus bactrianus, Rattus norvegicus, Sus scrofa, Oryctolagus cuniculus, Canis lupus familiaris, Bos taurus, Tropidechis carinatus, Oxyuranus scutellatus [Liang 2003, Manithody 2002, Studelska 2003, Mueller 2002, Ibrahim 2001, Leadley 2001a, Leadley 2001b, Erb 2002, Heran 2000, Hayashi 2001, Srivastava 2002, Buddai 2002, Harrison 2002, Pinto 2001, Choi-Sledeski 2003, Chu 2001, Daubie 2006, Panteleev 2006, Faure 2007, Gould 2006, Gan 2009, Loevgren 2013]
- extracellular (secretion to the medium); Mus musculus [Pejler 2000]
- membrane; Homo sapiens, Mus musculus [Hirbawi 2010, Kroh 2011]
- membrane (interaction of factor Xa with factor Va on membranes to form prothrombinase); Homo sapiens [Buddai 2010]
- microsome; Rattus norvegicus, Homo sapiens, Canis lupus familiaris, Oryctolagus cuniculus [Choi-Sledeski 2003, Nagata 2008, Lang 2009, Weinz 2009, Wang 2010, Zhang 2010]

Source tissue:
- factor Xa binds to cell surfaces; Homo sapiens, Rattus norvegicus, Sus scrofa, Oryctolagus cuniculus [Leadley 2001a]
- artery (middle cerebral); Rattus norvegicus [Hayashi 2001]
- atrial tissue; Homo sapiens [Bukowska 2013]
- blood; Homo sapiens, Rattus norvegicus, Sus scrofa, Oryctolagus cuniculus, Bos taurus [Kamata 1998, Leadley 2001a, Erb 2002, Heran 2000, Hayashi 2001, Li 2000]
- blood (factor Xa is part of the prothrombinase complex formed by factor Xa, nonenzymatic cofacor Va and Ca2+ on the phospholipid surface of platelets or endothelial cells); Homo sapiens [Pinto 2001]
- blood clot (bound to); Homo sapiens, Rattus norvegicus, Sus scrofa, Oryctolagus cuniculus [Leadley 2001a]
- blood plasma; Bos taurus, Homo sapiens, Oryctolagus cuniculus, Rattus norvegicus, Mus musculus [Robinson 1980, Radcliff 1972, Ieko 2004, Calatzis 2008, Toso 2008, Rohde 2008, Gan 2009, Zhang 2010, Chafa 2009, Konishi 2010, Al-Sallami 2015, Oe 2016, Verhoef 2017]
- blood platelet; Mus musculus [Ivanciu 2014]
- blood platelet (coagulation factors from plasma bind to tissue factor TF-expressing cells, e.g. lung fibroblast, become activated, dissociate, and diffuse into plasma to form enzymatic complexes on the membranes of activated platelets, overview); Homo sapiens [Panteleev 2006]
- blood vessel wall; Mus musculus [Kroh 2011]
- C2C12 cell (enzyme elicits a signaling response. ERK1/2 phosphorylation by factor Xa is dependent on protease-activated receptor PAR-2 cleavage and leads to fibroblast proliferation, migration, and differentiation into myofibroblasts); Mus musculus [Borensztajn 2008]
- Caco-2 cell; Homo sapiens [Fevig 2006]
- carotid artery; Rattus norvegicus [Heran 2000]
- commercial preparation; Bos taurus, Homo sapiens, Oryctolagus cuniculus, Canis lupus familiaris, Rattus norvegicus [Sperl 2000, Mueller 2002, Heran 2000, Harrison 2002, Maignan 2000, Verner 2001, Nar 2001, Chu 2001, Norstrom 2006, Barhoover 2008, Sun 2009, Imaeda 2008a, Coggin 2008, Majumder 2008, Noguchi 2008, Noguchi 2009, Hsu 2008, Steen 2008, Huang 2008, Abboud 2008, Mueller 2008, Bukys 2008, Borensztajn 2009, Chafa 2009, Borensztajn 2010]
- commercial preparation; further papers [Young 2011, Watson 2011, Yoshikawa 2011, Al-Horani 2011]
- commercial preparation (factor Xa and 5-dimethylaminonaphthalene-1-sulfonyl-(dansyl-)Glu-Gly-Arg factor Xa); Homo sapiens [Yegneswaran 2008]
- commercial preparation (wild-type plasma factor Xa and factor X); Homo sapiens [Manithody 2002]
- endothelial cell (factor Xa is part of the prothrombinase complex formed by factor Xa, nonenzymatic cofacor Va and Ca2+ on the phospholipid surface of platelets or endothelial cells); Homo sapiens [Pinto 2001]
- endothelium; Mus musculus [Ivanciu 2014]
- fibroblast; Homo sapiens, Mus musculus [Fadeeva 2010, Kroh 2011]
- glomerular macrophage; Mus musculus [Oe 2016]
- heart; Homo sapiens [Bukowska 2013]
- HEK-293 cell; Homo sapiens [Verhoef 2017]
- hepatic stellate cell; Mus musculus, Homo sapiens [Dhar 2018]
- hepatocyte (primary); Homo sapiens [Wang 2010]
- HUVE-12 cell; Homo sapiens [Joo 2009]
- HUVEC cell (annexin 2 acts as a receptor for factor Xa on the cell surface. It facilitates factor Xa activation of receptor PAR-1 but does not enhance coagulant function of factor Xa. Overexpression of tissue factor abolishes annexin 2 dependence on factor Xa signaling and diminishes binding to cell surface annexin 2, whereas selectively abolishing tissue factor promotes the annexin 2/factor Xa interaction); Homo sapiens [Bhattacharjee 2008]
- kidney; Rattus norvegicus [Nomura 2007]

Enzyme: EC 3.4.21.6: coagulation factor Xa.

References:
[Robinson 1980] Robinson, D.J.; Furie, B.; Furie, B.C.; Bing, D.H. Active site of bovine factor Xa. Characterization using substituted benzamidines as competitive inhibitors and affinity-labeling reagents (1980), J. Biol. Chem., 255, 2014-2021.
[Radcliff 1972] Radcliff, R.D.; Barton, P.G. The purification and properties of activated factor X. Bovine factor X activated with Russell s viper venom (1972), J. Biol. Chem., 247, 7735-7742.
[Kamata 1998] Kamata, K.; Kawamoto, H.; Honma, T.; Iwama, T.; Kim, S.H. Structural basis for chemical inhibition of human blood coagulation factor Xa (1998), Proc. Natl. Acad. Sci. USA, 95, 6630-6635.
[Liang 2003] Liang, A.M.; Light, D.R.; Kochanny, M.; Rumennik, G.; Trinh, L.; Lentz, D.; Post, J.; Morser, J.; Snider, M. Discovery and characterization of a potent and selective non-amidine inhibitor of human factor Xa (2003), Biochem. Pharmacol., 65, 1407-1418.
[Manithody 2002] Manithody, C.; Yang, L.; Rezaie, A.R. Role of basic residues of the autolysis loop in the catalytic function of factor Xa (2002), Biochemistry, 41, 6780-6788.
[Studelska 2003] Studelska, D.R.; McDowell, L.M.; Adler, M.; O'Connor, R.D.; Mehta, A.K.; Guilford, W.J.; Dallas, J.L.; Arnaiz, D.; Light, D.R.; Schaefer, J. Conformation of a bound inhibitor of blood coagulant factor Xa (2003), Biochemistry, 42, 7942-7949.
[Sperl 2000] Sperl, S.; Bergner, A.; Sturzebecher, J.; Magdolen, V.; Bode, W.; Moroder, L. Urethanyl-3-amidinophenylalanine derivatives as inhibitors of factor Xa. X-ray crystal structure of a trypsin/inhibitor complex and modeling studies (2000), Biol. Chem., 381, 321-329.
[Mueller 2002] Mueller, M.M.; Sperl, S.; Sturzebecher, J.; Bode, W.; Moroder, L. (R)-3-amidinophenylalanine-derived inhibitors of factor Xa with a novel active-site binding mode (2002), Biol. Chem., 383, 1185-1191.
[Ibrahim 2001] Ibrahim, M.A.; Ghazy, A.H.M.; Maharem, T.M.; Khalil, M.I. Factor Xa (FXa) inhibitor from the nymphs of the camel tick Hyalomma dromedarii (2001), Comp. Biochem. Physiol. B, 130B, 501-512.
[Leadley 2001a] Leadley, R.J., Jr.; Chi, L.; Porcari, A.R. Non-hemostatic activity of coagulation factor Xa: potential implications for various diseases (2001), Curr. Opin. Pharmacol., 1, 169-175.
[Leadley 2001b] Leadley, R.J., Jr. Coagulation factor Xa inhibition: biological background and rationale (2001), Curr. Top. Med. Chem., 1, 151-159.
[Erb 2002] Erb, E.M.; Stenflo, J.; Drakenberg, T. Interaction of bovine coagulation factor X and its glutamic-acid-containing fragments with phospholipid membranes. A surface plasmon resonance study (2002), Eur. J. Biochem., 269, 3041-3046.
[Heran 2000] Heran, C.; Morgan, S.; Kasiewski, C.; Bostwick, J.; Bentley, R.; Klein, S.; Chu, V.; Brown, K.; Colussi, D.; Czekaj, M.; Perrone, M.; Leadley, R. Antithrombotic efficacy of RPR208566, a novel factor Xa inhibitor, in a rat model of carotid artery thrombosis (2000), Eur. J. Pharmacol., 389, 201-207.
[Hayashi 2001] Hayashi, M.; Matsuo, A.; Nakamoto, H.; Aisaka, K. Antithrombotic effects of a synthetic inhibitor of activated factor X, JTV-803, in animals (2001), Eur. J. Pharmacol., 412, 61-66.
[Ludeman 2003] Ludeman, J.P.; Pike, R.N.; Bromfield, K.M.; Duggan, P.J.; Cianci, J.; Le Bonniec, B.; Whisstock, J.C.; Bottomley, S.P. Determination of the P'1, P'2 and P'3 subsite-specificity of factor Xa (2003), Int. J. Biochem. Cell Biol., 35, 221-225.
[Srivastava 2002] Srivastava, A.; Wang, J.; Majumder, R.; Rezaie, A.R.; Stenflo, J.; Esmon, C.T.; Lentz, B.R. Localization of phosphatidylserine binding sites to structural domains of factor Xa (2002), J. Biol. Chem., 277, 1855-1863.
[Buddai 2002] Buddai, S.K.; Toulokhonova, L.; Bergum, P.W.; Vlasuk, G.P.; Krishnaswamy, S. Nematode anticoagulant protein c2 reveals a site on factor Xa that is important for macromolecular substrate binding to human prothrombinase (2002), J. Biol. Chem., 277, 26689-26698.
[Harrison 2002] Harrison, L.M.; Nerlinger, A.; Bungiro, R.D.; Cordova, J.L.; Kuzmic, P.; Cappello, M. Molecular characterization of Ancylostoma inhibitors of coagulation factor Xa. Hookworm anticoagulant activity in vitro predicts parasite bloodfeeding in vivo (2002), J. Biol. Chem., 277, 6223-6229.
[Chan 2002] Chan, C.W.; Chan, M.W.; Liu, M.; Fung, L.; Cole, E.H.; Leibowitz, J.L.; Marsden, P.A.; Clark, D.A.; Levy, G.A. Kinetic analysis of a unique direct prothrombinase, fgl2, and identification of a serine residue critical for the prothrombinase activity (2002), J. Immunol., 168, 5170-5177.
[Maignan 2000] Maignan, S.; Guilloteau, J.P.; Pouzieux, S.; Choi-Sledeski, Y.M.; Becker, M.R.; Klein, S.I.; Ewing, W.R.; Pauls, H.W.; Spada, A.P.; Mikol, V. Crystal structures of human factor Xa complexed with potent inhibitors (2000), J. Med. Chem., 43, 3226-3232.
[Verner 2001] Verner, E.; Katz, B.A.; Spencer, J.R.; Allen, D.; Hataye, J.; Hruzewicz, W.; Hui, H.C.; Kolesnikov, A.; Li, Y.; Luong, C.; Martelli, A.; Radika, K.; Rai, R.; She, M.; Shrader, W.; Sprengeler, P.A.; Trapp, S.; Wang, J.; Young, W.B.; Mackman, R.L. Development of serine protease inhibitors displaying a multicentered short 2.3 ANG hydrogen bond binding mode: inhibitors of urokinase-type plasminogen activator and factor Xa (2001), J. Med. Chem., 44, 2753-2771.
[Pinto 2001] Pinto, D.J.; Orwat, M.J.; Wang, S.; Fevig, J.M.; Quan, M.L.; Amparo, E.; Cacciola, J.; Rossi, K.A.; Alexander, R.S.; Smallwood, A.M.; Luettgen, J.M.; Liang, L.; Aungst, B.J.; Wright, M.R.; Knabb, R.M.; Wong, P.C.; Wexler, R.R.; Lam, P.Y. Discovery of 1-[3-(aminomethyl)phenyl]-N-3-fluoro-[2'-(methylsulfonyl)-[1,1'-biphenyl]-4 -yl]-3-(trifluoromethyl)-1H-pyrazole-5-carboxamide (DPC423), a highly potent, selective, and orally bioavailable inhibitor of blood coagulation factor Xa (2001), J. Med. Chem., 44, 566-578.
[Choi-Sledeski 2003] Choi-Sledeski, Y.M.; Kearney, R.; Poli, G.; Pauls, H.; Gardner, C.; Gong, Y.; Becker, M.; Davis, R.; Spada, A.; Liang, G.; Chu, V.; Brown, K.; Collussi, D.; Leadley, R.Jr.; Rebello, S.; Moxey, P.; Morgan, S.; Bentley, R.; Kasiewski, C.; Maignan, S.; Guilloteau, J.P.; Mikol, V. Discovery of an orally efficacious inhibitor of coagulation factor Xa which incorporates a neutral P1 ligand (2003), J. Med. Chem., 46, 681-684.
[Li 2000] Li, Y.; Spencer, F.A.; Ball, S.; Becker, R.C. Inhibition of platelet-dependent prothrombinase activity and thrombin generation by glycoprotein IIb/IIIa receptor-directed antagonists: potential contributing mechanism of benefit in acute coronary syndromes (2000), J. Thromb. Thrombolysis, 10, 69-76.
[Nar 2001] Nar, H.; Bauer, M.; Schmid, A.; Stassen, J.M.; Wienen, W.; Priepke, H.W.M.; Kauffmann, I.K.; Ries, U.J.; Hauel, N.H. Structural basis for inhibition promiscuity of dual specific thrombin and factor Xa blood coagulation inhibitors (2001), Structure, 9, 29-37.
[Pejler 2000] Pejler, G.; Lunderius, C.; Tomasini-Johansson, B. Macrophages synthesize factor X and secrete factor X/Xa-containing prothrombinase activity into the surrounding medium (2000), Thromb. Haemost., 84, 429-435.
[Chu 2001] Chu, V.; Brown, K.; Colussi, D.; Gao, J.; Bostwick, J.; Kasiewski, C.; Bentley, R.; Morgan, S.; Guertin, K.; Pauls, H.W.; Gong, Y.; Zulli, A.; Perrone, M.H.; Dunwiddie, C.T.; Leadley, R.J. Pharmacological characterization of a novel factor Xa inhibitor, FXV673 (2001), Thromb. Res., 103, 309-324.
[Ieko 2004] Ieko, M.; Tarumi, T.; Takeda, M.; Naito, S.; Nakabayashi, T.; Koike, T. Synthetic selective inhibitors of coagulation factor Xa strongly inhibit thrombin generation without affecting initial thrombin forming time necessary for platelet activation in hemostasis (2004), J. Thromb. Haemost., 2, 612-618.
[Daubie 2006] Daubie, V.; Cauwenberghs, S.; Senden, N.H.; Pochet, R.; Lindhout, T.; Buurman, W.A.; Heemskerk, J.W. Factor Xa and thrombin evoke additive calcium and proinflammatory responses in endothelial cells subjected to coagulation (2006), Biochim. Biophys. Acta, 1763, 860-869.
[Fevig 2006] Fevig, J.M.; Cacciola, J.; Buriak, J.; Rossi, K.A.; Knabb, R.M.; Luettgen, J.M.; Wong, P.C.; Bai, S.A.; Wexler, R.R.; Lam, P.Y. Preparation of 1-(4-methoxyphenyl)-1H-pyrazolo[4,3-d]pyrimidin-7(6H)-ones as potent, selective and bioavailable inhibitors of coagulation factor Xa (2006), Bioorg. Med. Chem. Lett., 16, 3755-3760.
[Panteleev 2006] Panteleev, M.A.; Ovanesov, M.V.; Kireev, D.A.; Shibeko, A.M.; Sinauridze, E.I.; Ananyeva, N.M.; Butylin, A.A.; Saenko, E.L.; Ataullakhanov, F.I. Spatial propagation and localization of blood coagulation are regulated by intrinsic and protein C pathways, respectively (2006), Biophys. J., 90, 1489-1500.
[Faure 2007] Faure, G.; Gowda, V.T.; Maroun, R.C. Characterization of a human coagulation factor Xa-binding site on Viperidae snake venom phospholipases A2 by affinity binding studies and molecular bioinformatics (2007), BMC Struct. Biol., 7, 82.
[Norstrom 2006] Norstrom, E.A.; Tran, S.; Steen, M.; Dahlbaeck, B. Effects of factor Xa and protein S on the individual activated protein C-mediated cleavages of coagulation factor Va (2006), J. Biol. Chem., 281, 31486-31494.
[Gould 2006] Gould, W.R.; McClanahan, T.B.; Welch, K.M.; Baxi, S.M.; Saiya-Cork, K.; Chi, L.; Johnson, T.R.; Leadley, R.J. Inhibitors of blood coagulation factors Xa and IIa synergize to reduce thrombus weight and thrombin generation in vivo and in vitro (2006), J. Thromb. Haemost., 4, 834-841.
[Nomura 2007] Nomura, K.; Liu, N.; Nagai, K.; Hasegawa, T.; Kobayashi, I.; Nogaki, F.; Tanaka, M.; Arai, H.; Fukatsu, A.; Kita, T.; Ono, T. Roles of coagulation pathway and factor Xa in rat mesangioproliferative glomerulonephritis (2007), Lab. Invest., 87, 150-160.
[Calatzis 2008] Calatzis, A.; Peetz, D.; Haas, S.; Spannagl, M.; Rudin, K.; Wilmer, M. Prothrombinase-induced clotting time assay for determination of the anticoagulant effects of unfractionated and low-molecular-weight heparins, fondaparinux, and thrombin inhibitors (2008), Am. J. Clin. Pathol., 130, 446-454.
[Barhoover 2008] Barhoover, M.A.; Orban, T.; Beck, D.O.; Bukys, M.A.; Kalafatis, M. Contribution of amino acid region 334-335 from factor Va heavy chain to the catalytic efficiency of prothrombinase (2008), Biochemistry, 47, 6840-6850.
[Sun 2009] Sun, W.; Eriksson, A.S.; Schedin-Weiss, S. Heparin enhances the inhibition of factor Xa by protein C inhibitor in the presence but not in the absence of Ca2+ (2009), Biochemistry, 48, 1094-1098.
[Joo 2009] Joo, S.S.; Won, T.J.; Kim, J.S.; Yoo, Y.M.; Tak, E.S.; Park, S.Y.; Park, H.Y.; Hwang, K.W.; Park, S.C.; Lee, D.I. Inhibition of coagulation activation and inflammation by a novel Factor Xa inhibitor synthesized from the earthworm Eisenia andrei (2009), Biol. Pharm. Bull., 32, 253-258.
[Nagata 2008] Nagata, T.; Nagamochi, M.; Kobayashi, S.; Komoriya, S.; Yoshino, T.; Kanno, H. Stereoselective synthesis and biological evaluation of 3,4-diaminocyclohexanecarboxylic acid derivatives as factor Xa inhibitors (2008), Bioorg. Med. Chem. Lett., 18, 4587-4592.
[Imaeda 2008a] Imaeda, Y.; Kawamoto, T.; Tobisu, M.; Konishi, N.; Hiroe, K.; Kawamura, M.; Tanaka, T.; Kubo, K. Discovery of piperazinylimidazo[1,2-a]pyridines as novel S4 binding elements for orally active factor Xa inhibitors (2008), Bioorg. Med. Chem., 16, 3125-3140.
[Coggin 2008] Coggin, M.H.; Srapionian, R.M.; Brecher, A.S.; Galoyan, A.A. Comparative effects of atrial polypeptide and neurohormone C on the interaction of factor Xa with antithrombin III (2008), Blood Coagul. Fibrinolysis, 19, 645-651.
[Majumder 2008] Majumder, R.; Quinn-Allen, M.A.; Kane, W.H.; Lentz, B.R. A phosphatidylserine binding site in factor Va C1 domain regulates both assembly and activity of the prothrombinase complex (2008), Blood, 112, 2795-2802.
[Noguchi 2008] Noguchi, T.; Tanaka, N.; Nishimata, T.; Goto, R.; Hayakawa, M.; Sugidachi, A.; Ogawa, T.; Asai, F.; Fujimoto, K. Cinnamyl derivatives: synthesis and factor Xa (FXa) inhibitory activities (2008), Chem. Pharm. Bull., 56, 758-770.
[Noguchi 2009] Noguchi, T.; Tanaka, N.; Nishimata, T.; Goto, R.; Hayakawa, M.; Sugidachi, A.; Ogawa, T.; Niitsu, Y.; Asai, F.; Ishizuka, T.; Fujimoto, K. Discovery of R-142086 as a factor Xa (FXa) inhibitor: syntheses and structure-activity relationships of cinnamyl derivatives (2009), Chem. Pharm. Bull., 57, 22-33.
[Bhattacharjee 2008] Bhattacharjee, G.; Ahamed, J.; Pawlinski, R.; Liu, C.; Mackman, N.; Ruf, W.; Edgington, T.S. Factor Xa binding to annexin 2 mediates signal transduction via protease-activated receptor 1 (2008), Circ. Res., 102, 457-464.
[Hsu 2008] Hsu, H.J.; Tsai, K.C.; Sun, Y.K.; Chang, H.J.; Huang, Y.J.; Yu, H.M.; Lin, C.H.; Mao, S.S.; Yang, A.S. Factor Xa active site substrate specificity with substrate phage display and computational molecular modeling (2008), J. Biol. Chem., 283, 12343-12353.
[Toso 2008] Toso, R.; Zhu, H.; Camire, R.M. The conformational switch from the factor X zymogen to protease state mediates exosite expression and prothrombinase assembly (2008), J. Biol. Chem., 283, 18627-18635.
[Steen 2008] Steen, M.; Tran, S.; Autin, L.; Villoutreix, B.O.; Tholander, A.L.; Dahlbaeck, B. Mapping of the factor Xa binding site on factor Va by site-directed mutagenesis (2008), J. Biol. Chem., 283, 20805-20812.
[Huang 2008] Huang, X.; Swanson, R.; Broze, G.J.; Olson, S.T. Kinetic characterization of the protein Z-dependent protease inhibitor reaction with blood coagulation factor Xa (2008), J. Biol. Chem., 283, 29770-29783.
[Yegneswaran 2008] Yegneswaran, S.; Hackeng, T.M.; Dawson, P.E.; Griffin, J.H. The thrombin-sensitive region of protein S mediates phospholipid-dependent interaction with factor Xa (2008), J. Biol. Chem., 283, 33046-33052.
[Abboud 2008] Abboud, M.A.; Needle, S.J.; Burns-Kurtis, C.L.; Valocik, R.E.; Koster, P.F.; Amour, A.J.; Chan, C.; Brown, D.; Chaudry, L.; Zhou, P.; Patikis, A.; Patel, C.; Pateman, A.J.; Young, R.J.; Watson, N.S.; Toomey, J.R. Antithrombotic potential of GW813893: a novel, orally active, active-site directed factor Xa inhibitor (2008), J. Cardiovasc. Pharmacol., 52, 66-71.
[Rohde 2008] Rohde, G. Determination of rivaroxaban - a novel, oral, direct Factor Xa inhibitor - in human plasma by high-performance liquid chromatography-tandem mass spectrometry (2008), J. Chromatogr. B, 872, 43-50.
[Mueller 2008] Mueller, J.; Freitag, D.; Mayer, G.; Poetzsch, B. Anticoagulant characteristics of HD1-22, a bivalent aptamer that specifically inhibits thrombin and prothrombinase (2008), J. Thromb. Haemost., 6, 2105-2112.
[Bukys 2008] Bukys, M.A.; Orban, T.; Kim, P.Y.; Nesheim, M.E.; Kalafatis, M. The interaction of fragment 1 of prothrombin with the membrane surface is a prerequisite for optimum expression of factor Va cofactor activity within prothrombinase (2008), Thromb. Haemost., 99, 511-522.
[Borensztajn 2009] Borensztajn, K.; Bijlsma, M.F.; Reitsma, P.H.; Peppelenbosch, M.P.; Spek, C.A. Coagulation Factor Xa inhibits cancer cell migration via protease-activated receptor-1 activation (2009), Thromb. Res., 124, 219-225.
[Borensztajn 2008] Borensztajn, K.; Peppelenbosch, M.P.; Spek, C.A. Factor Xa: at the crossroads between coagulation and signaling in physiology and disease (2008), Trends Mol. Med., 14, 429-440.
[Rauch 2010] Rauch, U. Rivaroxaban - once daily, oral, direct factor Xa inhibition compared with vitamin K antagonism for prevention of stroke and embolism trial in atrial fibrillation: rationale and design of the ROCKET AF study (2010), Am. Heart J., 159, 340-347.e1.
[Zhao 2009] Zhao, X.; Sun, P.; Zhou, Y.; Liu, Y.; Zhang, H.; Mueck, W.; Kubitza, D.; Bauer, R.J.; Zhang, H.; Cui, Y. Safety, pharmacokinetics and pharmacodynamics of single/multiple doses of the oral, direct factor Xa inhibitor rivaroxaban in healthy Chinese subjects (2009), Br. J. Clin. Pharmacol., 68, 77-88.
[Lang 2009] Lang, D.; Freudenberger, C.; Weinz, C. In vitro metabolism of rivaroxaban, an oral, direct factor Xa inhibitor, in liver microsomes and hepatocytes of rats, dogs, and humans (2009), Drug Metab. Dispos., 37, 1046-1055.
[Weinz 2009] Weinz, C.; Schwarz, T.; Kubitza, D.; Mueck, W.; Lang, D. Metabolism and excretion of rivaroxaban, an oral, direct factor Xa inhibitor, in rats, dogs, and humans (2009), Drug Metab. Dispos., 37, 1056-1064.
[Wang 2010] Wang, L.; Zhang, D.; Raghavan, N.; Yao, M.; Ma, L.; Frost, C.E.; Frost, C.A.; Maxwell, B.D.; Chen, S.Y.; He, K.; Goosen, T.C.; Humphreys, W.G.; Grossman, S.J. In vitro assessment of metabolic drug-drug interaction potential of apixaban through cytochrome P450 phenotyping, inhibition, and induction studies (2010), Drug Metab. Dispos., 38, 448-458.
[de Candia 2009a] de Candia, M.; Lopopolo, G.; Altomare, C. Novel factor Xa inhibitors: a patent review (2009), Expert Opin. Ther. Pat., 19, 1535-1580.
[Gan 2009] Gan, W.; Deng, L.; Yang, C.; He, Q.; Hu, J.; Yin, H.; Jin, X.; Lu, C.; Wu, Y.; Peng, L. An anticoagulant peptide from the human hookworm, Ancylostoma duodenale that inhibits coagulation factors Xa and XIa (2009), FEBS Lett., 583, 1976-1980.
[Gettins 2009] Gettins, P.G.; Olson, S.T. Activation of antithrombin as a factor IXa and Xa inhibitor involves mitigation of repression rather than positive enhancement (2009), FEBS Lett., 583, 3397-3400.
[Buddai 2010] Buddai, S.K.; Layzer, J.M.; Lu, G.; Rusconi, C.P.; Sullenger, B.A.; Monroe, D.M.; Krishnaswamy, S. An anticoagulant RNA aptamer that inhibits proteinase-cofactor interactions within prothrombinase (2010), J. Biol. Chem., 285, 5212-5223.
[Steffel 2009] Steffel, J.; Luescher, T.F. Novel anticoagulants in clinical development: focus on factor Xa and direct thrombin inhibitors (2009), J. Cardiovasc. Med., 10, 616-623.
[Roser-Jones 2010] Roser-Jones, C.; Becker, R.C. Apixaban: an emerging oral factor Xa inhibitor (2010), J. Thromb. Thrombolysis, 29, 141-146.
[Zhang 2010] Zhang, D.; He, K.; Raghavan, N.; Wang, L.; Crain, E.J.; He, B.; Xin, B.; Luettgen, J.M.; Wong, P.C. Metabolism, pharmacokinetics and pharmacodynamics of the factor Xa inhibitor apixaban in rabbits (2010), J. Thromb. Thrombolysis, 29, 70-80.
[Chafa 2009] Chafa, O.; Tagzirt, M.; Tapon-Bretaudiere, J.; Reghis, A.; Fischer, A.M.; LeBonniec, B.F. Characterization of a homozygous Gly11Val mutation in the Gla domain of coagulation factor X (2009), Thromb. Res., 124, 144-148.
[Borensztajn 2010] Borensztajn, K.; Peppelenbosch, M.P.; Spek, C.A. Coagulation Factor Xa inhibits cancer cell migration via LIMK1-mediated cofilin inactivation (2010), Thromb. Res., 125, e323-e328.
[Konishi 2010] Konishi, N.; Hiroe, K.; Kawamura, M. Synergistic effect of a factor Xa inhibitor, TAK-442, and antiplatelet agents on whole blood coagulation and arterial thrombosis in rats (2010), Thromb. Res., 126, 124-129.
[Fadeeva 2010] Fadeeva, O.A.; Panteleev, M.A.; Karamzin, S.S.; Balandina, A.N.; Smirnov, I.V.; Ataullakhanov, F.I. Thromboplastin immobilized on polystyrene surface exhibits kinetic characteristics close to those for the native protein and activates in vitro blood coagulation similarly to thromboplastin on fibroblasts (2010), Biochemistry (Moscow), 75, 734-743.
[Hirbawi 2010] Hirbawi, J.; Vaughn, J.L.; Bukys, M.A.; Vos, H.L.; Kalafatis, M. Contribution of amino acid region 659-663 of Factor Va heavy chain to the activity of factor Xa within prothrombinase (2010), Biochemistry, 49, 8520-8534.
[Young 2011] Young, R.J.; Adams, C.; Blows, M.; Brown, D.; Burns-Kurtis, C.L.; Chan, C.; Chaudry, L.; Convery, M.A.; Davies, D.E.; Exall, A.M.; Foster, G.; Harling, J.D.; Hortense, E.; Irvine, S.; Irving, W.R.; Jackson, S.; Kleanthous, S.; Pateman, A.J.; Patikis, A.N.; Roethka, T.J.; Senger, S.; Stelman, G.J.; Toomey, J.R. Structure and property based design of factor Xa inhibitors: pyrrolidin-2-ones with aminoindane and phenylpyrrolidine P4 motifs (2011), Bioorg. Med. Chem. Lett., 21, 1582-1587.
[Watson 2011] Watson, N.S.; Adams, C.; Belton, D.; Brown, D.; Burns-Kurtis, C.L.; Chaudry, L.; Chan, C.; Convery, M.A.; Davies, D.E.; Exall, A.M.; Harling, J.D.; Irvine, S.; Irving, W.R.; Kleanthous, S.; McLay, I.M.; Pateman, A.J.; Patikis, A.N.; Roethke, T.J.; Senger, S.; Stelman, G.J.; Toomey, J.R.; West, R.I.; Whittaker, C. The discovery of potent and long-acting oral factor Xa inhibitors with tetrahydroisoquinoline and benzazepine P4 motifs (2011), Bioorg. Med. Chem. Lett., 21, 1588-1592.
[Yoshikawa 2011] Yoshikawa, K.; Yoshino, T.; Yokomizo, Y.; Uoto, K.; Naito, H.; Kawakami, K.; Mochizuki, A.; Nagata, T.; Suzuki, M.; Kanno, H.; Takemura, M.; Ohta, T. Design, synthesis and SAR of novel ethylenediamine and phenylenediamine derivatives as factor Xa inhibitors (2011), Bioorg. Med. Chem. Lett., 21, 2133-2140.
[Lee 2010] Lee, C.J.; Wu, S.; Eun, C.; Pedersen, L.G. A revisit to the one form kinetic model of prothrombinase (2010), Biophys. Chem., 149, 28-33.
[Kroh 2011] Kroh, H.K.; Panizzi, P.; Tchaikovski, S.; Baird, T.R.; Wei, N.; Krishnaswamy, S.; Tans, G.; Rosing, J.; Furie, B.; Furie, B.C.; Bock, P.E. Active site-labeled prothrombin inhibits prothrombinase in vitro and thrombosis in vivo (2011), J. Biol. Chem., 286, 23345-23356.
[Majumder 2011] Majumder, R.; Liang, X.; Quinn-Allen, M.A.; Kane, W.H.; Lentz, B.R. Modulation of prothrombinase assembly and activity by phosphatidylethanolamine (2011), J. Biol. Chem., 286, 35535-35542.
[Pinto 2010] Pinto, D.; Smallheer, J.; Cheney, D.; Knabb, R.; Wexler, R. Factor Xa inhibitors: Next-generation antithrombotic agents (2010), J. Med. Chem., 53, 6243-6274.
[Al-Horani 2011] Al-Horani, R.A.; Liang, A.; Desai, U.R. Designing nonsaccharide, allosteric activators of antithrombin for accelerated inhibition of factor Xa (2011), J. Med. Chem., 54, 6125-6138.
[Kim 2010] Kim, P.Y.; Nesheim, M.E. Down regulation of prothrombinase by activated protein C during prothrombin activation (2010), Thromb. Haemost., 104, 61-70.
[Loevgren 2013] Loevgren, A. Recombinant snake venom prothrombin activators (2013), Bioengineered, 4, 153-157.
[Lechtenberg 2013] Lechtenberg, B.C.; Murray-Rust, T.A.; Johnson, D.J.; Adams, T.E.; Krishnaswamy, S.; Camire, R.M.; Huntington, J.A. Crystal structure of the prothrombinase complex from the venom of Pseudonaja textilis (2013), Blood, 122, 2777-2783.
[Ivanciu 2014] Ivanciu, L.; Krishnaswamy, S.; Camire, R.M. New insights into the spatiotemporal localization of prothrombinase in vivo (2014), Blood, 124, 1705-1714.
[Boehm 2013] Boehm, A.; Floesser, A.; Ermler, S.; Fender, A.C.; Lueth, A.; Kleuser, B.; Schroer, K.; Rauch, B.H. Factor-Xa-induced mitogenesis and migration require sphingosine kinase activity and S1P formation in human vascular smooth muscle cells (2013), Cardiovasc. Res., 99, 505-513.
[Bukowska 2013] Bukowska, A.; Zacharias, I.; Weinert, S.; Skopp, K.; Hartmann, C.; Huth, C.; Goette, A. Coagulation factor Xa induces an inflammatory signalling by activation of protease-activated receptors in human atrial tissue (2013), Eur. J. Pharmacol., 718, 114-123.
[Hollborn 2012] Hollborn, M.; Kohen, L.; Werschnik, C.; Tietz, L.; Wiedemann, P.; Bringmann, A. Activated blood coagulation factor X (FXa) induces angiogenic growth factor expression in human retinal pigment epithelial cells (2012), Invest. Ophthalmol. Vis. Sci., 53, 5930-5939.
[Al-Sallami 2015] Al-Sallami, H.S.; Medlicott, N.J. Investigation of an anti-activated factor X (anti-Xa) assay for the quantification of enoxaparin in human plasma (2015), J. Pharm. Pharmacol., 67, 209-214.
[Oe 2016] Oe, Y.; Hayashi, S.; Fushima, T.; Sato, E.; Kisu, K.; Sato, H.; Ito, S.; Takahashi, N. Coagulation factor Xa and protease-activated receptor 2 as novel therapeutic targets for diabetic nephropathy (2016), Arterioscler. Thromb. Vasc. Biol., 36, 1525-1533 .
[Dhar 2018] Dhar, A.; Sadiq, F.; Anstee, Q.M.; Levene, A.P.; Goldin, R.D.; Thursz, M.R. Thrombin and factor Xa link the coagulation system with liver fibrosis (2018), BMC Gastroenterol., 18, 60 .
[Verhoef 2017] Verhoef, D.; Visscher, K.M.; Vosmeer, C.R.; Cheung, K.L.; Reitsma, P.H.; Geerke, D.P.; Bos, M.H.A. Engineered factor Xa variants retain procoagulant activity independent of direct factor Xa inhibitors (2017), Nat. Commun., 8, 528 .
[Gera 2018] Gera, O.; Bushi, D.; Ben Shimon, M.; Artan-Furman, A.; Harnof, S.; Maggio, N.; Dori, A.; Chapman, J.; Shavit-Stein, E. Local regulation of thrombin activity by factor Xa in peripheral nerve Schwann cells (2018), Neuroscience, 371, 445-454 .
[Yegneswaran 2015] Yegneswaran, S.; Banerjee, Y.; Fernandez, J.A.; Deguchi, H.; Griffin, J.H. Lyso-sulfatide binds factor Xa and inhibits thrombin generation by the prothrombinase complex (2015), PLoS ONE, 10, e0135025 .